Organism: Staphylococcus haemolyticus JCSC1435
EC: 3.5.-.-
Specific function: Purine nucleoside enzyme that catalyzes the phosphorolysis of adenosine and inosine nucleosides, yielding D-ribose 1-phosphate and the respective free bases, adenine and hypoxanthine. Also catalyzes the phosphorolysis of S-methyl-5'-thioadenosine into adenine and S-methyl-5-thio-alpha-D-ribose 1-phosphate. Also has adenosine deaminase activity.
Domains: Cu-oxidase_4 (PF02578)

Associated metabolites:
D-Ribose 1-phosphate

Gene Ontology:
Molecular function: adenosine deaminase activity; oxidoreductase activity; S-methyl-5-thioadenosine phosphorylase activity; metal ion binding

References:
PMID 16237012

Protein: Purine nucleoside phosphorylase SH1728 (gene (GENBANK) UNNAMED PROTEIN PRODUCT; SIMILAR TO UNKNOWN PROTEIN, UniProt Q4L5N8, HMDBP13343); also called Adenosine deaminase SH1728, S-methyl-5'-thioadenosine phosphorylase SH1728